Organism: Mus musculus
Source: UbiBrowser, known E3 ligase substrates

Substrates (17):
- Ahr (aryl-hydrocarbon receptor): PMID 22199232
- Akt1 (Akt serine/threonine kinase 1): PMID 22199232
- Dlk1 (delta like non-canonical Notch ligand 1): PMID 22199232
- Esr1 (estrogen receptor 1 (alpha)): PMID 22199232
- Gata4 (GATA binding protein 4): PMID 22199232
- Hspa8 (heat shock protein family A (Hsp70) member 8): PMID 22199232
- Htt (huntingtin): PMID 22199232
- Map3k12 (mitogen-activated protein kinase kinase kinase 12): PMID 22199232
- Mapt (microtubule-associated protein tau): PMID 22199232
- Mkks (McKusick-Kaufman syndrome): PMID 22199232
- Nos1 (nitric oxide synthase 1, neuronal): PMID 22199232
- Raf1 (Raf1 proto-oncogene, serine/threonine kinase): PMID 22199232
- Runx2 (runt related transcription factor 2): PMID 22199232
- Sgk1 (serum/glucocorticoid regulated kinase 1): PMID 22199232
- Smad3 (SMAD family member 3): PMID 22199232
- Sod1 (superoxide dismutase 1, soluble): PMID 22199232
- Stub1 (STIP1 homology and U-Box containing protein 1): PMID 22199232

E3 family: UBOX
E3 ubiquitin ligase: Stub1 (STIP1 homology and U-Box containing protein 1)
